Organism: Variovorax paradoxus (strain S110)

Sub-pathway: protein N(6)-(lipoyl)lysine from octanoyl-[acyl-carrier-protein]
Step 1 of 2: Octanoyltransferase, gene lipB (Vapar_4880), UniProt C5CP20, EC 2.3.1.181
  octanoyl-[ACP] + L-lysyl-[protein] = N(6)-octanoyl-L-lysyl-[protein] + holo-[ACP] + H(+) [RHEA:17665]
  Location: Cytoplasm
  Function: Catalyzes the transfer of endogenously produced octanoic acid from octanoyl-acyl-carrier-protein onto the lipoyl domains of lipoate-dependent enzymes. Lipoyl-ACP can also act as a substrate although octanoyl-ACP is likely to be the physiological substrate.
  Evidence for the pathway: by sequence model
Step 2 of 2: Lipoyl synthase, gene lipA (Vapar_4881), UniProt C5CP21, EC 2.8.1.8
  [[Fe-S] cluster scaffold protein carrying a second [4Fe-4S](2+) cluster] + N(6)-octanoyl-L-lysyl-[protein] + 2 oxidized [2Fe-2S]-[ferredoxin] + 2 S-adenosyl-L-methionine + 4 H(+) = [[Fe-S] cluster scaffold protein] + N(6)-[(R)-dihydrolipoyl]-L-lysyl-[protein] + 4 Fe(3+) + 2 hydrogen sulfide + 2 5'-deoxyadenosine + 2 L-methionine + 2 reduced [2Fe-2S]-[ferredoxin] [RHEA:16585]
  Cofactors: [4Fe-4S] cluster
  Location: Cytoplasm
  Function: Catalyzes the radical-mediated insertion of two sulfur atoms into the C-6 and C-8 positions of the octanoyl moiety bound to the lipoyl domains of lipoate-dependent enzymes, thereby converting the octanoylated domains into lipoylated derivatives.
  Evidence for the pathway: by sequence model

Pathway: protein lipoylation via endogenous pathway (protein modification) in Variovorax paradoxus (strain S110).
